L-glutamate degradation IX (via 4-aminobutanoate)

Organism: Escherichia coli K-12 MG1655
Source: EcoCyc 27.1

Reactions in order:
1. H+ + L-glutamate => CO2 + 4-aminobutanoate (EC 4.1.1.15; GLUTDECARBOX-RXN)
   enzyme: glutamate decarboxylase B, encoded by gadB (b1493); cofactors: pyridoxal 5'-phosphate; activated by fluoride, chloride, bromide, F, chloride ion, BR; inhibited by 3,5-dihydroxybenzoate (competitive), Hg2+, 4,5-dihydroxyisophthalate (competitive), Cd2+, 4-bromoisophthalate (competitive), oxalate (competitive), suberate (competitive), succinate (competitive), azelate (competitive), maleate (competitive), isophthalate (competitive), acetylenedicarboxylate (competitive), terephthalate (competitive), phthalate (competitive), glutarate (competitive), pimelate (competitive), cyclogutamate, gallate (competitive), chelidonate (competitive), protocatechuate (competitive), Zn2+, 2-mercaptosuccinate (competitive), Cu2+, 3-mercaptopropanoate (competitive), malonate (competitive), (E)-glutaconate (competitive), fumarate (competitive), adipate (competitive), chelidamate (competitive); Km L-glutamate 500 µM, L-glutamate 2320 µM; kcat L-glutamate 24.85 /s; evidence: experimental, PMID 17209032, 8954890, 19797049. Note: There are two isozymes for glutamate decarboxylase in E. coli encoded by the gadA and gadB genes. When cells are grown at pH 2.5 with glutamate, the internal pH reaches 4.2 which reflects the pH optimum of the glutamate decarboxylases [PMID 15342572]. The isozymes have identical functional properties and their amino acid sequences differ in only five residues. Their levels of expression seem to be the only significant difference between them. The enzyme is also capable of catalyzing the cleavage of α-methylglutamate into ammonia and laevulinic acid [PMID 8954890, 10477260].
   enzyme: glutamate decarboxylase A, encoded by gadA (b3517); cofactors: pyridoxal 5'-phosphate; activated by BR, F, chloride ion; inhibited by glutarate (competitive), 2-mercaptosuccinate (competitive), Zn2+, Hg2+, 3,5-dihydroxybenzoate (competitive), Cd2+, protocatechuate (competitive), adipate (competitive), chelidamate (competitive), oxalate (competitive), 3-mercaptopropanoate (competitive), malonate (competitive), terephthalate (competitive), maleate (competitive), isophthalate (competitive), fumarate (competitive), azelate (competitive), phthalate (competitive), suberate (competitive), gallate (competitive), 4,5-dihydroxyisophthalate (competitive), cyclogutamate, Cu2+, chelidonate (competitive), pimelate (competitive), 4-bromoisophthalate (competitive), succinate (competitive), (E)-glutaconate (competitive), acetylenedicarboxylate (competitive); Km L-glutamate 500 µM; evidence: experimental, PMID 8954890. Note: There are two isozymes for glutamate decarboxylase in E. coli encoded by the gadA and gadB genes. When cells are grown at pH 2.5 with glutamate, the internal pH reaches 4.2 which reflects the pH optimum of the glutamate decarboxylases [PMID 15342572]. The isozymes have identical functional properties and their amino acid sequences differ in only five residues. Their level of expression seems to be the only significant difference between them. The enzyme is also capable of catalyzing the cleavage of α-methylglutamate into ammonia and laevulinc acid [PMID 8954890, 10477260].  Many aliphatic mono-, di- and tricarboxylic acids are competitive inhibitors. [PMID 3910996, 385341]

Genes (2): gadB, gadA

Identifier: PWY0-1305
Synonyms: glutamate dependent acid resistance; L-glutamate degradation IX (via 4-aminobutyrate)
Pathway class: Acid Resistance; Glutamate Degradation
Linked pathways: 4-aminobutanoate -> L-glutamate:4-aminobutyrate antiporter; L-glutamate -> L-glutamate:4-aminobutyrate antiporter
Evidence: experimental

Summary:
Enteric bacteria must be able to survive extremely acidic conditions in order pass through the stomachs of their hosts. E. coli contains acid resistance systems in order to maintain an internal pH of about 4.0 to 5.0 in a highly acidic environment with a pH of 2.0 to 2.5. Acid resistance system 2 (AR2) is the glutamate-dependent acid resistance system which couples the transport activity of a glutamate:4-aminobutyrate antiporter, GadC, with glutamate decarboxylase, GadA/GadB. GadA or GadB is sufficient for survival at pH 2.5, but both GadA and GadB are required for survival at pH 2.0. GadC functions by exchanging external glutamate for internal 4-aminobutyrate. Glutamate is imported into the cell through GadC. Within the cell glutamate is decarboxylated by GadA/GadB to 4-aminobutyrate, releasing CO2 and replacing it with a proton. 4-aminobutyrate is then exported through GadC. This effectively consumes protons within the cytoplasm, raising the pH. An additional effect of the acid resistance systems that may be more important for survival is a reversal of the membrane potential such that a build-up of positive charges within the cell due to influx of protons and conversion of glutamate to 4-aminobutyrate will counteract proton influx beyond a certain limit. ClC chloride channels provide a control mechanism to help maintain appropriate membrane potential by mediating chloride import coupled to proton export. AR2 is more efficient than AR3 or AR4 as a mediator of acid esistance at low pH. [PMID 15494746, 12964244]

AR2 is also able provide acid resistance to E. coli growing under conditions of anaerobiosis and phosphate starvation (believed to reflect conditions in the gut), but to a slightly lesser degree than the lysine-dependent acid resistance system possibly due to the different pH optimums of their respective decarboxylase enzymes. [PMID 17209032]

In E. coli, induction of the AR2 acid resistance system is inhibited by the signaling molecule indole [PMID 32351457].
